(11Z)-octadecenoyl-CoA + 1-(9Z-octadecenoyl)-sn-glycero-3-phosphate = 1-(9Z)-octadecenoyl-2-(11Z)-octadecenoyl-sn-glycero-3-phosphate + CoA
Rhea reaction RHEA:37603

Participants:
- (11Z)-octadecenoyl-CoA [(11Z)-octadecenoyl-CoA(4−)]: CHEBI:75121; formula C39H64N7O17P3S, charge -4; SMILES CCCCCC/C=C\CCCCCCCCCC(=O)SCCNC(=O)CCNC(=O)[C@H](O)C(C)(C)COP(=O)([O-])OP(=O)([O-])OC[C@H]1O[C@@H](n2cnc3c(N)ncnc32)[C@H](O)[C@@H]1OP(=O)([O-])[O-]
- 1-(9Z-octadecenoyl)-sn-glycero-3-phosphate [1-oleoyl-sn-glycero-3-phosphate(2−)]: CHEBI:74544; formula C21H39O7P, charge -2; SMILES CCCCCCCC/C=C\CCCCCCCC(=O)OC[C@@H](O)COP(=O)([O-])[O-]
- 1-(9Z)-octadecenoyl-2-(11Z)-octadecenoyl-sn-glycero-3-phosphate [1-oleoyl-2-(11Z)-octadecenoyl-sn-glycero-3-phosphate(2−)]: CHEBI:75122; formula C39H71O8P, charge -2; SMILES CCCCCC/C=C\CCCCCCCCCC(=O)O[C@H](COC(=O)CCCCCCC/C=C\CCCCCCCC)COP(=O)([O-])[O-]
- CoA [coenzyme A(4−)]: CHEBI:57287; formula C21H32N7O16P3S, charge -4; SMILES CC(C)(COP(=O)([O-])OP(=O)([O-])OC[C@H]1O[C@@H](n2cnc3c(N)ncnc32)[C@H](O)[C@@H]1OP(=O)([O-])[O-])[C@@H](O)C(=O)NCCC(=O)NCCS
Reaction SMILES (left to right): CCCCCC/C=C\CCCCCCCCCC(=O)SCCNC(=O)CCNC(=O)[C@H](O)C(C)(C)COP(=O)([O-])OP(=O)([O-])OC[C@H]1O[C@@H](N2C=NC3=C2N=CN=C3N)[C@H](O)[C@@H]1OP(=O)([O-])[O-].CCCCCCCC/C=C\CCCCCCCC(=O)OC[C@@H](O)COP(=O)([O-])[O-]>>CCCCCC/C=C\CCCCCCCCCC(=O)O[C@H](COC(=O)CCCCCCC/C=C\CCCCCCCC)COP(=O)([O-])[O-].CC(C)(COP(=O)([O-])OP(=O)([O-])OC[C@H]1O[C@@H](N2C=NC3=C2N=CN=C3N)[C@H](O)[C@@H]1OP(=O)([O-])[O-])[C@@H](O)C(=O)NCCC(=O)NCCS
Status: approved, chemically balanced.
Gene Ontology function: GO:0003841 1-acylglycerol-3-phosphate O-acyltransferase activity
Specific form of: a 1-acyl-sn-glycero-3-phosphate + an acyl-CoA = a 1,2-diacyl-sn-glycero-3-phosphate + CoA (RHEA:19709)

Enzymes curated in Swiss-Prot (6 proteins, 4 organisms):
- Homo sapiens (Human): AGPAT2, 1-acyl-sn-glycerol-3-phosphate acyltransferase beta (O15120; physiological direction left-to-right; experimental; PMID:21873652); AGPAT1, 1-acyl-sn-glycerol-3-phosphate acyltransferase alpha (Q99943; physiological direction left-to-right; experimental; PMID:21873652)
- Bos taurus (Bovine): AGPAT1, 1-acyl-sn-glycerol-3-phosphate acyltransferase alpha (Q95JH2; physiological direction left-to-right; by similarity)
- Mus musculus (Mouse): Agpat1, 1-acyl-sn-glycerol-3-phosphate acyltransferase alpha (O35083; physiological direction left-to-right; by similarity); Agpat2, 1-acyl-sn-glycerol-3-phosphate acyltransferase beta (Q8K3K7; physiological direction left-to-right; by similarity)
- Ovis aries (Sheep): AGPAT1, 1-acyl-sn-glycerol-3-phosphate acyltransferase alpha (Q95JH0; physiological direction left-to-right; by similarity)

Literature: PMID:21873652
